Organism: Pseudomonas fluorescens (strain Pf0-1)

Member: Fructose-1,6-bisphosphatase class 1, gene fbp (Pfl01_0352), UniProt Q3KJG0, EC 3.1.3.11
  beta-D-fructose 1,6-bisphosphate + H2O = beta-D-fructose 6-phosphate + phosphate [RHEA:11064]
  Cofactors: Mg(2+)
  Location: Cytoplasm
  Evidence for the pathway: by sequence model
Member: Phosphoenolpyruvate carboxykinase (ATP), gene pckA (Pfl01_0268), UniProt Q3KJP4, EC 4.1.1.49
  oxaloacetate + ATP = phosphoenolpyruvate + ADP + CO2 [RHEA:18617]
  Cofactors: Mn(2+)
  Location: Cytoplasm
  Function: Involved in the gluconeogenesis. Catalyzes the conversion of oxaloacetate (OAA) to phosphoenolpyruvate (PEP) through direct phosphoryl transfer between the nucleoside triphosphate and OAA.
  Evidence for the pathway: by sequence model
Member: Glucose-6-phosphate isomerase, gene pgi (Pfl01_4813), UniProt Q3K6Q4, EC 5.3.1.9
  alpha-D-glucose 6-phosphate = beta-D-fructose 6-phosphate [RHEA:11816]
  Location: Cytoplasm
  Function: Catalyzes the reversible isomerization of glucose-6-phosphate to fructose-6-phosphate.
  Evidence for the pathway: by sequence model
Member: Triosephosphate isomerase, gene tpiA (Pfl01_0775), UniProt Q3KI88, EC 5.3.1.1
  D-glyceraldehyde 3-phosphate = dihydroxyacetone phosphate [RHEA:18585]
  Location: Cytoplasm
  Function: Involved in the gluconeogenesis. Catalyzes stereospecifically the conversion of dihydroxyacetone phosphate (DHAP) to D-glyceraldehyde-3-phosphate (G3P).
  Evidence for the pathway: by sequence model

Pathway: gluconeogenesis (carbohydrate biosynthesis) in Pseudomonas fluorescens (strain Pf0-1).
